Curated chemical-gene interactions, Comparative Toxicogenomics Database
Organism: Homo sapiens

The compound results in decreased expression of mRNA:
- CD83, CD86 (PMID 17579050)

The compound results in decreased expression of protein:
- CD83, CD86 (PMID 17579050)

The compound results in increased metabolism of protein:
- KIF18A, KIFC1 (PMID 28209915)

Interactions in context:
- the compound inhibits the reaction [Lipopolysaccharides results in increased secretion of IL10 protein] (PMID 17579050)
- the compound inhibits the reaction [Lipopolysaccharides results in increased secretion of IL12B protein] (PMID 17579050)

Effects on cell and tissue processes:
- BRCA1 protein inhibits the reaction [the compound results in increased positive regulation of cell death], in MCF-7 Cells (PMID 21607289)
- the compound results in increased positive regulation of cell death, in MCF-7 Cells (PMID 21607289)
- the compound results in increased positive regulation of G2/M transition of mitotic cell cycle, in MCF-7 Cells (PMID 21840268)
- the compound results in increased protein modification process, in Mammary Glands, Human, Cell Line, Tumor (PMID 28209915)
- the compound results in increased protein modification process, in A549 Cells (PMID 28209915)
- the compound results in increased protein modification process, in Pancreas, Cell Line, Tumor (PMID 28209915)
- the compound results in increased protein modification process, in Astrocytes, Cell Line, Tumor (PMID 28209915)
- [the compound results in increased protein modification process] which results in increased metabolism of KIF18A protein, in Mammary Glands, Human, Cell Line, Tumor (PMID 28209915)
- [the compound results in increased protein modification process] which results in increased metabolism of KIF18A protein, in A549 Cells (PMID 28209915)
- [the compound results in increased protein modification process] which results in increased metabolism of KIF18A protein, in Pancreas, Cell Line, Tumor (PMID 28209915)
- [the compound results in increased protein modification process] which results in increased metabolism of KIF18A protein, in Astrocytes, Cell Line, Tumor (PMID 28209915)
- [the compound results in increased protein modification process] which results in increased metabolism of KIFC1 protein, in Mammary Glands, Human, Cell Line, Tumor (PMID 28209915)
- [the compound results in increased protein modification process] which results in increased metabolism of KIFC1 protein, in A549 Cells (PMID 28209915)
- [the compound results in increased protein modification process] which results in increased metabolism of KIFC1 protein, in Pancreas, Cell Line, Tumor (PMID 28209915)
- [the compound results in increased protein modification process] which results in increased metabolism of KIFC1 protein, in Astrocytes, Cell Line, Tumor (PMID 28209915)

Compound: thieno(2,3-c)isoquinolin-5-one (MeSH C475227)
